Organism: Homo sapiens
Source: CORUM
Cell line: Sf9 cells
Purification: coimmunoprecipitation
Reference: PMID 25733868

Subunits (3):
- GNG4 (G protein subunit gamma 4): Guanine nucleotide-binding protein G(I)/G(S)/G(O) subunit gamma-4
- GNAI1 (G protein subunit alpha i1): Guanine nucleotide-binding protein G(i) subunit alpha-1
- GNB5 (G protein subunit beta 5): Guanine nucleotide-binding protein subunit beta-5

Complex: Heterotrimeric G protein complex (GNAI1, GNB5, GNG4)
Synonyms: GNAI1- GNB5-GNG4 complex; G protein alpha-beta-gamma trimer; G-protein alphai1-beta5-gamma4 complex
Functions: heterotrimeric G-protein complex; signal transduction; regulation of G protein-coupled receptor signaling pathway
